Foxp1 (MGI:MGI:1914004)
Organism: Mus musculus
Type: Gene Ontology causal activity model

Annotated activities:
- Foxp1 has DNA binding [PMID 14701752]
- Foxp1 has DNA-binding transcription factor activity [PMID 19797899]
- Foxp1 has DNA-binding transcription factor activity; input Pdpn; occurs in lung [PMID 17428829]
- Foxp1 has DNA-binding transcription factor activity, RNA polymerase II-specific; input Rag2 [PMID 16819554]
- Foxp1 has DNA-binding transcription factor activity, RNA polymerase II-specific [PMID 18347093]
- Foxp1 has chromatin binding; input Cdkn1a [PMID 18347093]
- Foxp1 has identical protein binding; input Foxp1 [PMID 14701752]
- Foxp1 acts causally upstream of or within pre-B cell differentiation [PMID 16819554]
- Foxp1 acts causally upstream of or within negative regulation of transcription by RNA polymerase II [PMID 17428829]
- Foxp1 acts causally upstream of or within lung secretory cell differentiation [PMID 22675208]
- Foxp1 acts causally upstream of or within cardiac muscle cell differentiation [PMID 15342473]
- Foxp1 acts causally upstream of or within positive regulation of immunoglobulin production [PMID 16819554]
- Foxp1 acts causally upstream of or within embryo development [PMID 16819554]
- Foxp1 acts causally upstream of or within skeletal muscle tissue development (results in development of esophagus) [PMID 17428829]
- Foxp1 acts causally upstream of or within lung development (results in development of lung) [PMID 17428829]
- Foxp1 acts causally upstream of or within regulation of lung goblet cell differentiation [PMID 22675208]
- Foxp1 acts causally upstream of or within negative regulation of DNA-templated transcription [PMID 11358962]
- Foxp1 acts causally upstream of or within regulation of cardiac muscle cell proliferation [PMID 20713518]
- Foxp1 acts causally upstream of or within negative regulation of transcription by RNA polymerase II (input Sox17) [PMID 20713518]
- Foxp1 acts causally upstream of or within positive regulation of epithelial cell proliferation (occurs in lung) [PMID 17428829]
- Foxp1 acts causally upstream of or within negative regulation of lung goblet cell differentiation [PMID 22675208]
- Foxp1 acts causally upstream of or within negative regulation of transcription by RNA polymerase II (input Nkx2-5) [PMID 20713518]
- Foxp1 acts causally upstream of or within embryo development (results in development of embryo) [PMID 17428829]
- Foxp1 acts causally upstream of or within positive regulation of transcription by RNA polymerase II [PMID 20713518]
- Foxp1 acts causally upstream of or within smooth muscle tissue development (results in development of esophagus) [PMID 17428829]
- Foxp1 acts causally upstream of or within heart development [PMID 15342473]
- Foxp1 acts causally upstream of or within positive regulation of mesenchymal cell proliferation (occurs in lung) [PMID 17428829]
- Foxp1 acts causally upstream of or within immunoglobulin V(D)J recombination [PMID 16819554]
- Foxp1 has protein binding; input Foxp2 [PMID 14701752]
- Foxp1 has protein binding; input Foxp4 [PMID 14701752]
Other statements:
- Foxp1 (located in nucleus) [PMID 23610558]